Ligand: DEFB1
Organism: Homo sapiens
Protein name: Beta-defensin 1

Receptors in cell-cell communication lists:
CCR6 (C-C chemokine receptor type 6): listed by CellTalkDB, ConnectomeDB2025, ICELLNET v2, LIANA consensus, LRdb, NicheNet v2, OmniPath ligrecextra, Ramilowski 2015, connectomeDB2020, iTALK; Chemokine; secreted ligand; literature supported; PMID 10521347, 12149255, 20068036, 25122636, 25585877